OptFlux repository model iMF721: Alanine, aspartate and glutamate metabolism
Organism: an organism that the file does not name
19 reactions and 24 genes.
The model file names no subsystems; reactions are grouped by the subsystem or pathway that their identifiers have in BiGG, VMH, KEGG or MetaCyc, so a group may be only a fragment of its pathway.

- 2 H2O + NAD + 1-Pyrroline-5-carboxylate <-> NADH + L-Glutamate + H+ in the cytosol. L-1-Pyrroline-5-carboxylate:NAD+ oxidoreductase (EC 1.5.1.12), encoded by PSHAa2264.
- H2O + L-Glutamine <-> NH3 + L-Glutamate in the cytosol. L-Glutamine amidohydrolase (EC 3.5.1.38), encoded by PSHAa2335.
- ATP + NH3 + L-Glutamate -> ADP + Phosphate + L-Glutamine + H+ in the cytosol. L-Glutamate:ammonia ligase (ADP-forming) (EC 6.3.1.2), encoded by PSHAa0166.
- L-Glutamine + D-fructose-6-phosphate <-> L-Glutamate + D-Glucosamine phosphate in the cytosol. L-Glutamine:D-fructose-6-phosphate aminotransferase (hexose (EC 2.6.1.16), encoded by PSHAa2994.
- L-Glutamate + H+ -> CO2 + GABA in the cytosol. L-Glutamate 1-carboxy-lyase (EC 4.1.1.19), encoded by PSHAa2293.
- H2O + NAD + L-Glutamate <-> NADH + NH3 + 2-Oxoglutarate + H+ in the cytosol. L-Glutamate:NAD+ oxidoreductase (deaminating) (EC 1.4.1.2), encoded by PSHAa1670.
- 2-Oxoglutarate + L-Aspartate <-> L-Glutamate + Oxaloacetate in the cytosol. L-Aspartate:2-oxoglutarate aminotransferase (EC 2.6.1.1), encoded by (PSHAa1323) or (PSHAa0956) or (PSHAa0059).
- NADP + 2 L-Glutamate <-> NADPH + 2-Oxoglutarate + L-Glutamine + H+ in the cytosol. L-Glutamate:NADP+ oxidoreductase (transaminating) (EC 1.4.1.13), encoded by PSHAb0127 and PSHAb0128.
- H2O + NADP + L-Glutamate <-> NADPH + NH3 + 2-Oxoglutarate + H+ in the cytosol. L-Glutamate:NADP+ oxidoreductase (deaminating) (EC 1.4.1.4), encoded by PSHAa1392.
- H2O + ATP + L-Aspartate + L-Glutamine -> PPi + AMP + L-Glutamate + L-Asparagine in the cytosol. L-aspartate:L-glutamine amido-ligase (AMP-forming) (EC 6.3.5.4), encoded by PSHAa1440.
- H2O + L-Asparagine -> NH3 + L-Aspartate in the cytosol. L-Asparagine amidohydrolase (EC 3.5.1.1), encoded by (PSHAa1728) or (PSHAa2185).
- H2O + O2 + L-Aspartate -> NH3 + H2O2 + Oxaloacetate in the cytosol. L-Aspartic acid:oxygen oxidoreductase (deaminating) (EC 1.4.3.2), encoded by PSHAa0725.
- ATP + L-Aspartate + Citrulline <-> PPi + AMP + L-Argininosuccinate in the cytosol. L-Citrulline:L-aspartate ligase (AMP-forming) (EC 6.3.4.5), encoded by PSHAa2288.
- L-Argininosuccinate <-> L-Arginine + Fumarate in the cytosol. N-(L-Argininosuccinate) arginie-lyase (EC 4.3.2.1), encoded by PSHAa2287.
- ATP + NH3 + L-Aspartate -> PPi + AMP + L-Asparagine in the cytosol. L-Aspartate:ammonia ligase (AMP-forming) (EC 6.3.1.1, 6.3.5.4), encoded by PSHAa2796.
- L-Aspartate + H+ <-> L-Alanine + CO2 in the cytosol. L-Aspartate 4-carboxy-lyase (EC 4.1.1.12), encoded by GapFill.
- H2O + NAD + L-Alanine <-> NADH + NH3 + Pyruvate + H+ in the cytosol. L-Alanine:NAD+ oxidoreductase (deaminating) (EC 1.4.1.1), encoded by PSHAa1718.
- H2O + NADP + 4-Oxobutanoate <-> NADPH + Succinate + 2 H+ in the cytosol. Succinate-semialdehyde:NADP+ oxidoreductase (EC 1.2.1.16, 1.2.1.79), encoded by (PSHAa2665) or (PSHAa1590) or (PSHAa2402).
- H2O + NAD + 4-Oxobutanoate <-> NADH + Succinate + 2 H+ in the cytosol. Succinate-semialdehyde:NAD+ oxidoreductase (EC 1.2.1.24), encoded by (PSHAa1590) or (PSHAa2402).